Curated chemical-gene interactions, Comparative Toxicogenomics Database
Organism: Mus musculus

The compound results in increased expression of mRNA:
- Cyp1a1 (PMID 20930378)
- Socs3 (PMID 23782265)

Interactions in context:
- the compound inhibits the reaction [Tetrachlorodibenzodioxin results in increased activity of AHR protein] (PMID 17090139)
- the compound inhibits the reaction [Tetrachlorodibenzodioxin results in increased localization of AHR protein] (PMID 20450880)
- the compound inhibits the reaction [Lipopolysaccharides results in increased expression of NOS2 mRNA] (PMID 18274639)
- the compound inhibits the reaction [Lipopolysaccharides results in increased expression of NOS2 protein] (PMID 18274639)
- the compound inhibits the reaction [Lipopolysaccharides results in increased expression of PTGS2 mRNA] (PMID 21341175)
- the compound inhibits the reaction [Lipopolysaccharides results in increased expression of PTGS2 protein] (PMID 21341175)
- the compound inhibits the reaction [Lipopolysaccharides affects the localization of and results in increased activity of RELA protein] (PMID 18274639)
- 2-(2-chloro-4-iodophenylamino)-N-cyclopropylmethoxy-3,4-difluorobenzamide inhibits the reaction [the compound results in increased expression of SOCS3 mRNA] (PMID 23782265)
- 2-(2-chloro-4-iodophenylamino)-N-cyclopropylmethoxy-3,4-difluorobenzamide inhibits the reaction [the compound results in increased expression of SOCS3 protein] (PMID 23782265)
- AZD 6244 inhibits the reaction [the compound results in increased expression of SOCS3 mRNA] (PMID 23782265)
- AZD 6244 inhibits the reaction [the compound results in increased expression of SOCS3 protein] (PMID 23782265)

Effects on cell and tissue processes:
- the compound inhibits the reaction [Lipopolysaccharides results in increased prostaglandin biosynthetic process], in Macrophages, Cell Line (PMID 21341175)

Compound: flavone (MeSH C043562)
